EC 2.4.2.4: thymidine phosphorylase (BRENDA) (part 3 of 13)
Reaction: thymidine + phosphate = thymine + 2-deoxy-alpha-D-ribose 1-phosphate
Inhibitors (-) in Homo sapiens: p-chloromercuribenzoate (above 0.01 mM) [Zimmerman 1964b]; Urea (inhibition at high concentration, 4 M, stimulation at low concentration) [Zimmerman 1964b]; 5-bromo-6-aminouracil [Pizzorno 2002, Liu 1998, Focher 2001, Yang 2002]; a specific thymidine phosphorylase inhibitor TPI completely inhibits [de Bruin 2003]; iodination reduces activity, 63% inactivation after 5 min and complete inactivation after 20 min [Finnis 1993]; 5-benzylacyclouridine [Liu 1998]; 4,6-dihydroxy-5-nitropyrimidine (0.1 mM, competitive) [Miszczak-Zaborska 1997]; 5-Bromouracil (0.1 mM, competitive) [Miszczak-Zaborska 1997]; 5-fluorouracil (0.1 mM, competitive) [Miszczak-Zaborska 1997]; 5-Nitrouracil (0.1 mM, competitive) [Miszczak-Zaborska 1997]; 6-aminouracil (0.1 mM, competitive) [Miszczak-Zaborska 1997]; 6-benzyl-2-thiouracil (0.1 mM, mixed inhibition) [Miszczak-Zaborska 1997]; allyloxymethylthymine (0.1 mM, uncompetitive) [Miszczak-Zaborska 1997]; Uracil (inhibits activity in turmor tissue, but not in normal tissue) [Miszczak-Zaborska 1997]; 6-amino-5-chlorouracil (inhibits angiogenic activity, competitive) [Miyadera 1995b]; 6-(2-aminoethyl)amine-5-chlorouracil (AEAC) [Klein 2001]; 5- and 6-substituted uracil analogs [Klein 2001]; 1-(8-phosphonooctyl)-6-amino-5-bromouracil (competitive) [Focher 2001]; 1-(8-phosphonooctyl)-7-deazaxanthine (competitive) [Focher 2001]; 5-chloro-6-[1-(imminopyrrolidinyl)methyl]uracil hydrochloride (i.e. TPI, competitive) [Focher 2001]; 6-(4-phenlybutylamino)uracil (PBAU, 50% inhibition at 0.03 mM) [Focher 2001]; 6-aminothymine [Focher 2001, Liekens 2007, Bronckaers 2009a, Bronckaers 2009b, Bera 2016]; 7-deazaxanthine (competitive, 50% inhibition at 0.04 mM) [Focher 2001]; NSC 65043 (IC50: 0.077 mM) [McNally 2003]; 5'-O-tritylinosine [Akiyama 2004, El Omari 2006, Liekens 2007]; 5-chloro-6-[1-(2-iminopyrrolidinyl)methyl] uracil hydrochloride [Akiyama 2004, Bera 2013, de Moura Sperotto 2019]; 7-deazaxanthine [Akiyama 2004, Reigan 2008, Bronckaers 2009a, Bera 2013, Bajaj 2018, Bera 2016, Zhao 2018, Zaman 2019b, Bajaj 2021]; no inhibition by 5'-deoxy-5-fluorouridine [De Bruin 2004]; thymidine phosphorylase inhibitor [De Bruin 2004]; 5'-O-trityl-inosine (i.e. KIN59, IC50: 0.067 mM, noncompetitively inhibits, when thymidine or phosphate is the variable substrate. Suppresses thymidine phosphorylase-triggered angiogenesis via a noncompetitive mechanism of action) [Liekens 2004]; KIN56 (IC50: 0.351 mM) [Liekens 2004]; 5-bromo-6-[(2'-nitroimidazol-1'-yl)methyl]uracil (IC50: 0.16 mM) [Reigan 2005]
Inhibitors (-) in Homo sapiens: 5-bromo-6-[(4'-nitroimidazol-1'-yl)methyl]uracil (IC50: 0.181 mM) [Reigan 2005]; 5-chloro-6-[(2'-nitroimidazol-1'-yl)methyl]uracil (IC50: 0.115 mM) [Reigan 2005]; 5-chloro-6-[(4'-nitroimidazol-1'-yl)methyl]uracil (IC50: 0.2 mM) [Reigan 2005]; 6-[(2'-aminoimidazol-1'-yl)methyl]-5-bromouracil (IC50: 0.000019 mM) [Reigan 2005]; 6-[(2'-aminoimidazol-1'-yl)methyl]-5-chlorouracil (IC50: below 0.000049 mM) [Reigan 2005]; 6-[(2'-aminoimidazol-1'-yl)methyl]uracil (IC50: 0.0001 mM) [Reigan 2005]; 6-[(2'-nitroimidazol-1'-yl)methyl]uracil (IC50: 0.2577 mM) [Reigan 2005]; 6-[(4'-aminoimidazol-1'-yl)methyl]-5-bromouracil (IC50: 0.041 mM) [Reigan 2005]; 6-[(4'-aminoimidazol-1'-yl)methyl]-5-chlorouracil (IC50: 0.026 mM) [Reigan 2005]; 6-[(4'-aminoimidazol-1'-yl)methyl]uracil (IC50: 0.143 mM) [Reigan 2005]; 6-[(4'-nitroimidazol-1'-yl)methyl]uracil (IC50: 0.5 mM) [Reigan 2005]; 5-chloro-6-[1-(2-iminopyrrolidinyl) methyl] uracil hydrochloride [Norman 2004]; 5-chloro-6-(2-iminopyrrolidin-1-yl)methyl-2,4(1H,3H)-pyrimidinedione hydrochloride [Temmink 2007]; (4xi)-2',3'-O-[(1R)-2-carboxyethylidene]-5-methylcytidine [Allan 2006]; (4xi)-5-methyl-2',3'-O-[(1R)-2-phosphonoethylidene]cytidine [Allan 2006]; [[(2R,3aR,6aR)-6-(4-amino-5-methyl-2-oxopyrimidin-1(2H)-yl)-4-(hydroxymethyl)hexahydrofuro[3,4-b]furan-2-yl]methyl]phosphonic acid [Allan 2006]; [[(2S,3aR,6aR)-6-(4-amino-5-methyl-2-oxopyrimidin-1(2H)-yl)-4-(hydroxymethyl)hexahydrofuro[3,4-b]furan-2-yl]methyl]phosphonic acid [Allan 2006]; [[(2S,3aR,6aS)-4-(4-amino-5-methyl-2-oxopyrimidin-1(2H)-yl)-6-(hydroxymethyl)hexahydrofuro[3,4-b]furan-2-yl]methyl]phosphonic acid [Allan 2006]; 5-bromo-6-(3'-methylimidazol-1-yl)uracil (IC50: 0.038 mM) [McNally 2007]; 5-bromo-6-[(3-methylimidazol-1-yl)methyl]uracil (IC50: 0.017 mM) [McNally 2007]; 5-chloro-6-(3'-methylimidazol-1-yl)uracil (IC50: 0.035 mM) [McNally 2007]; 5-chloro-6-[(3-methylimidazol-1-yl)methyl]uracil (IC50: 0.018 mM) [McNally 2007]; 6-(3-methylimidazol-1-yl)uracil (IC50: 0.110 mM) [McNally 2007]; 6-[(3-methylimidazol-1-yl)methyl]thymine (IC50: 0.06 mM) [McNally 2007]; 6-[(3-methylimidazol-1-yl)methyl]uracil (IC50: 0.042 mM) [McNally 2007]; 5'-O-trityl-inosine (IC50: 0.067 mM, reversible, noncmpetitive) [Liekens 2006]; thymidine phosphorylase and its degradation product 2-deoxy-D-ribose suppress hypoxia-induced apoptosis, the upregulation of hypoxia-inducible factor 1alpha and the proapoptotic factor, BNIP3, and caspase 3 activation induced by hypoxia [Ikeda 2008]
Inhibitors (-) in Homo sapiens: 5-chloro-6-[1-(2-iminopyrrolidinyl)methyl]uracil hydrochloride [Liekens 2007]; 6-amino-5-bromouracil [Liekens 2007, Reigan 2008, Bronckaers 2009a, Bronckaers 2009b, Bera 2016]; 6-amino-5-chlorouracil [Liekens 2007]; aurothioglucose (the expression of tyhmidine phosphorylase mRNA is significantly decreased by stimulation with aurothioglucose) [Liekens 2007]; dexamethasone (the expression of tyhmidine phosphorylase mRNA is significantly decreased by stimulation with dexamethasone) [Liekens 2007]; (R)-1-[3-fluoro-2-(phosphonomethoxy)-propyl]thymine (at 0.01 mM, 82% inhibition of V79 cell-expressed thymidine phosphorylase, 56% inhibition of thymidine phosphorylase from placenta) [Pomeisl 2008a]; (R)-1-[3-hydroxy-2-(phosphonomethoxy)propyl]thymine (at 0.01 mM, 84% inhibition of V79 cell-expressed thymidine phosphorylase, 84% inhibition of thymidine phosphorylase from placenta) [Pomeisl 2008a]; ([(1R)-2-fluoro-1-[(5-methyl-2,6-dioxo-3,6-dihydropyrimidin-1(2H)-yl)methyl]ethoxy]methyl)phosphonic acid (at 0.01 mM, complete inhibition of V79 cell-expressed thymidine phosphorylase) [Pomeisl 2008a]; ([(1R)-2-hydroxy-1-[(5-methyl-2,6-dioxo-3,6-dihydropyrimidin-1(2H)-yl)methyl]ethoxy]methyl)phosphonic acid (at 0.01 mM, 91% inhibition of V79 cell-expressed thymidine phosphorylase, 79% inhibition of thymidine phosphorylase from placenta) [Pomeisl 2008a]; ([(1S)-2-fluoro-1-[(5-methyl-2,6-dioxo-3,6-dihydropyrimidin-1(2H)-yl)methyl]ethoxy]methyl)phosphonic acid (at 0.01 mM, complete inhibition of V79 cell-expressed thymidine phosphorylase) [Pomeisl 2008a]; ([(1S)-2-hydroxy-1-[(5-methyl-2,6-dioxo-3,6-dihydropyrimidin-1(2H)-yl)methyl]ethoxy]methyl)phosphonic acid (at 0.01 mM, complete of V79 cell-expressed thymidine phosphorylase, 95% inhibition of thymidine phosphorylase from placenta) [Pomeisl 2008a]; 1-[2-(phosphonomethoxy)ethyl]thymine (at 0.01 mM, complete inhibition of V79 cell-expressed thymidine phosphorylase, 85% inhibition of thymidine phosphorylase from placenta) [Pomeisl 2008a]; [[2-(5-methyl-2,6-dioxo-3,6-dihydropyrimidin-1(2H)-yl)ethoxy]methyl]phosphonic acid (at 0.01 mM, complete inhibition of V79 cell-expressed thymidine phosphorylase, 82% inhibition of thymidine phosphorylase from placenta) [Pomeisl 2008a]; thymidine phosphorylase promoter methylation is a mechanism for down-regulation of enzyme expression in cancer cells [Guarcello 2008]; 2-mercapto-7H-pyrrolo[2,3-d]pyrimidin-4(3H)-one [Reigan 2008]; 5-chloro-6-[1-(2-iminopyrrolidinyl)methyl]uracilhydrochloride [Reigan 2008]
Inhibitors (-) in Homo sapiens: xanthine [Reigan 2008]; 5-benzyl-6-chloropyrimidine-2,4(1H,3H)-dione [Nencka 2007]; 5-butyl-6-chloropyrimidine-2,4(1H,3H)-dione [Nencka 2007]; 5-chloro-6-(2-iminopyrrolidin-1-yl)methyl-2,4-(1H,3H)-pyrimidine [Nencka 2007]; 5-phenyl-6-pyrrolidin-1-ylpyrimidine-2,4(1H,3H)-dione [Nencka 2007]; 5-[(1E)-but-1-en-1-yl]-6-chloropyrimidine-2,4(1H,3H)-dione [Nencka 2007]; 6-bromo-5-phenylpyrimidine-2,4(1H,3H)-dione [Nencka 2007]; 6-chloro-5-(1-methylethenyl)pyrimidine-2,4(1H,3H)-dione [Nencka 2007]; 6-chloro-5-(2-naphthyl)pyrimidine-2,4(1H,3H)-dione [Nencka 2007]; 6-chloro-5-(2-thienyl)pyrimidine-2,4(1H,3H)-dione [Nencka 2007]; 6-chloro-5-(3,5-dimethylphenyl)pyrimidine-2,4(1H,3H)-dione [Nencka 2007]; 6-chloro-5-(4-fluorophenyl)pyrimidine-2,4(1H,3H)-dione [Nencka 2007]; 6-chloro-5-cyclohex-1-en-1-ylpyrimidine-2,4(1H,3H)-dione [Nencka 2007]; 6-chloro-5-cyclopent-1-en-1-yluracil [Nencka 2007]; 6-chloro-5-ethylpyrimidine-2,4(1H,3H)-dione [Nencka 2007]; 6-chloro-5-heptylpyrimidine-2,4(1H,3H)-dione [Nencka 2007]; 6-chloro-5-hexylpyrimidine-2,4(1H,3H)-dione [Nencka 2007]; 6-chloro-5-pentylpyrimidine-2,4(1H,3H)-dione [Nencka 2007]; 6-chloro-5-phenylpyrimidine-2,4(1H,3H)-dione [Nencka 2007]; 6-chloro-5-propylpyrimidine-2,4(1H,3H)-dione [Nencka 2007]; 6-chloro-5-pyridin-3-ylpyrimidine-2,4(1H,3H)-dione hydrochloride [Nencka 2007]; 6-chloro-5-[(1E)-1-ethylprop-1-en-1-yl]pyrimidine-2,4(1H,3H)-dione [Nencka 2007]; 6-chloro-5-[(1E)-pent-1-en-1-yl]pyrimidine-2,4(1H,3H)-dione [Nencka 2007]; 6-chloro-5-[(1E)-prop-1-en-1-yl]pyrimidine-2,4(1H,3H)-dione [Nencka 2007]; 6-fluoro-5-phenylpyrimidine-2,4(1H,3H)-dione [Nencka 2007]; 6-methyl-5-phenylpyrimidine-2,4(1H,3H)-dione [Nencka 2007]; 6-[(2-aminoethyl)amino]-5-phenylpyrimidine-2,4(1H,3H)-dione [Nencka 2007]; (R)-(1-fluoro-3-(5-methyl-2,4-dioxo-3,4-dihydropyrimidin-1(2H)-yl)propan-2-yloxy)methylphosphonic phosphoric anhydride (strong inhibitory effect) [Pomeisl 2008b]; (R)-1-[3-fluoro-2-(phosphonomethoxy)propyl]thymine (efficient inhibitor) [Pomeisl 2008b]; (S)-(1-fluoro-3-(5-methyl-2,4-dioxo-3,4-dihydropyrimidin-1(2H)-yl)propan-2-yloxy)methylphosphonic phosphoric anhydride (strong inhibitory effect) [Pomeisl 2008b]; (S)-1-[3-fluoro-2-(phosphonomethoxy)propyl]thymine (efficient inhibitor) [Pomeisl 2008b]; ([(1R)-2-fluoro-1-[(5-methyl-2,6-dioxotetrahydropyrimidin-1(2H)-yl)methyl]ethoxy]methyl)phosphonic acid (low inhibitory effect) [Pomeisl 2008b]; ([(1S)-2-fluoro-1-[(5-methyl-2,6-dioxotetrahydropyrimidin-1(2H)-yl)methyl]ethoxy]methyl)phosphonic acid (low inhibitory effect) [Pomeisl 2008b]
Inhibitors (-) in Homo sapiens: ([[(2R,3S,5R)-2-(hydroxymethyl)-5-(5-methyl-2,4-dioxo-3,4-dihydropyrimidin-1(2H)-yl)tetrahydrofuran-3-yl]oxy]methyl)phosphonic acid [Panova 2008a]; hydrogen [[(1R,2S,4S)-2-(hydroxymethyl)-4-(5-methyl-2,6-dioxo-3,6-dihydropyrimidin-1(2H)-yl)pyrrolidinium-1-yl]methyl]phosphonate [Panova 2008a]; not inhibited by 1-[(4S,5R)-4-hydroxyisoxazolidin-5-yl]-5-methylpyrimidine-2,4(1H,3H)-dione [Panova 2008a]; [(2S,3aR,4R,6R,6aR)-4-(5-chloro-2,4-dioxo-3,4-dihydropyrimidin-1(2H)-yl)-6-(hydroxymethyl)tetrahydrofuro[3,4-d][1,3]dioxol-2-yl]phosphonic acid [Panova 2008a]; [(2S,4R,5S)-5-(2,6-dioxo-3,6-dihydropyrimidin-1(2H)-yl)-3,4-dihydroxy-1,3-oxazolidin-2-yl]phosphonic acid [Panova 2008a]; [(3aR,4R,6R,6aR)-4-(2,4-dioxo-3,4-dihydropyrimidin-1(2H)-yl)-6-(hydroxymethyl)tetrahydrofuro[3,4-d][1,3]dioxol-2-yl]phosphonic acid [Panova 2008a]; [(3aR,4R,6R,6aR)-4-(hydroxymethyl)-6-(5-methyl-2,4-dioxo-3,4-dihydropyrimidin-1(2H)-yl)tetrahydrofuro[3,4-d][1,3]dioxol-2-yl]phosphonic acid [Panova 2008a]; [[(3S,4R)-3-hydroxy-4-(5-methyl-2,4-dioxo-3,4-dihydropyrimidin-1(2H)-yl)pyrrolidin-1-yl]carbonyl]phosphonic acid [Panova 2008a]; ([(1R)-2-fluoro-1-[(5-methyl-2,4-dioxo-3,4-dihydropyrimidin-1(2H)-yl)methyl]ethoxy]methyl)phosphonic acid [Pomeisl 2007]; ([(1S)-2-fluoro-1-[(5-methyl-2,4-dioxo-3,4-dihydropyrimidin-1(2H)-yl)methyl]ethoxy]methyl)phosphonic acid [Pomeisl 2007]; ([2,2,2-trifluoro-1-[(5-fluoro-2,4-dioxo-3,4-dihydropyrimidin-1(2H)-yl)methyl]ethoxy]methyl)phosphonic acid [Pomeisl 2007]; [[(1R)-2-(5-ethyl-2,4-dioxo-3,4-dihydropyrimidin-1(2H)-yl)-1-(fluoromethyl)ethoxy]methyl]phosphonic acid [Pomeisl 2007]; [[2-(5-fluoro-2,4-dioxo-3,4-dihydropyrimidin-1(2H)-yl)ethoxy]methyl]phosphonic acid [Pomeisl 2007]; 2-deoxy-L-ribose [Bijnsdorp 2008]; 5-chloro-6-[1-(imminopyrrolidinyl)methyl]uracil hydrochloride [Bijnsdorp 2008]; prostaglandin E2 [Bijnsdorp 2008]; capecitabine does not affect enzyme activity and expression [Loo 2009]; 5-Iodouracil (His116 directly interacts with the inhibitor via its NE2 group, enzyme binding structure, overview) [Mitsiki 2009]; 5'-O-tritylinosine (i.e. KIN59, noncompetitive. Inhibitor docking and conformational changes, molecular modeling using the crystal structure of the enzyme, molecular dynamics simulations, binding site and mode, overview) [Bronckaers 2009a]; 9-[8-phosphonooctyl]-7-deazaxanthine [Bronckaers 2009a]; 5-fluoro-6-[(2-aminoimidazol-1-yl)methyl]uracil (i.e. AIFU, synthesis, overview, uncompetitive with respect to phosphate, acts as transition state analogs, mimicking the anionic thymine leaving group anchored by their protonated side chains to the enzyme-bound phosphate by electrostatic and H-bonding interactions, modeling of ligand binding at the active site, overview) [Jain 2010]
Inhibitors (-) in Homo sapiens: 5-bromo-6-amino-uracil (enzyme inhibition results in a significant increase in basal and oxidative stress-induced apoptosis, the effect is abrogated by supplementation with 2-deoxy-D-ribose-1-phosphate) [Pula 2009]; 1-[(R)-3-fluoro-2-(phosphonomethoxy)propyl]thymine [Birck 2009]; 3-benzoyl-5-chloropyrimidine-2,4(1H,3H)-dione [Birck 2009]; 5-ethyl-1-[(R)-3-fluoro-2-(phosphonomethoxy)propyl]uracil [Birck 2009]; 5-ethyl-1-[(R)-3-hydroxy-2-(phosphonomethoxy)propyl]uracil [Birck 2009]; 5-ethyl-1-[(S)-3-fluoro-2-(phosphonomethoxy)propyl]uracil [Birck 2009]; 5-methyluridine [Birck 2009]; diethyl ((2-[(3,4-dihydro-5-methyl-2,4-dioxopyrimidin-1(2H)-yl)methyl]cyclopent-1-en-1-yl)(difluoro)methyl)phosphonate [Birck 2009]; diethyl ((2-[(3,4-dihydro-5-methyl-2,4-dioxopyrimidin-1(2H)-yl)methyl]cyclopent-1-en-1-yl)methyl)phosphonate [Birck 2009]; diethyl ((2-[(5-chloro-3,4-dihydro-2,4-dioxopyrimidin-1(2H)-yl)methyl]cyclopent-1-en-1-yl)methyl)phosphonate [Birck 2009]; diethyl (2-[(5-chloro-3,4-dihydro-2,4-dioxopyrimidin-1(2H)-yl)methyl]benzyl)phosphonate [Birck 2009]; diethyl ([2-(hydroxymethyl)cyclopent-1-en-1-yl]methyl)phosphonate [Birck 2009]; diethyl [(Z)-4-(5-chloro-3,4-dihydro-2,4-dioxopyrimidin-1(2H)-yl)but-2-en-1-yl]phosphonate [Birck 2009]; diethyl [(Z)-4-hydroxybut-2-en-1-yl]phosphonate [Birck 2009]; diethyl [2-(hydroxymethyl)benzyl]phosphonate [Birck 2009]; disodium ((2-[(3,4-dihydro-5-methyl-2,4-dioxopyrimidin-1(2H)-yl)methyl]cyclopent-1-en-1-yl)(difluoro)methyl)phosphonate [Birck 2009]; disodium ((2-[(3,4-dihydro-5-methyl-2,4-dioxopyrimidin-1(2H)-yl)methyl]cyclopent-1-en-1-yl)methyl)phosphonate [Birck 2009]; disodium ((2-[(5-chloro-3,4-dihydro-2,4-dioxopyrimidin-1(2H)-yl)methyl]cyclopent-1-en-1-yl)methyl)phosphonate [Birck 2009]; disodium (2-[(5-chloro-3,4-dihydro-2,4-dioxopyrimidin-1(2H)-yl)methyl]benzyl)phosphonate [Birck 2009]; disodium [(Z)-4-(5-chloro-3,4-dihydro-2,4-dioxopyrimidin-1(2H)-yl)but-2-en-1-yl]phosphonate [Birck 2009]; synthesis of 5-alkyl, 5-aryl, or 5-fluoro derivatives of 1-[2-(phosphonomethoxy)-ethyl]thymine inhibitors that mimic the interatomic distance between the incoming phosphate and leaving pyrimidine groups at the transition state for the putative SN2 mechanism of thymidine phosphorylase, structures, the inhibitors are not effective compared to (phosphonomethoxy)-alkyl-pyrimidine inhibitors, overview. Switching the N1-linked side chains found in 1-[2-(phosphonomethoxy)-ethyl]thymine, 1-[(R)-3-hydroxy-2-(phosphonomethoxy)propyl]thymine and 1-[(R)-3-fluoro-2-(phosphonomethoxy)propyl]thymine to the N3-position of the nucleobases resulted in significant loss of activity. Replacement of the iminopyrrolidine ring found in 5-ethyl-1-[(R)-3-hydroxy-2-(phosphonomethoxy)propyl]uracil with a 3-methylimidazol-3-ium ring leads to a series of less active 5-halo-6-[(3-methylimidazol-3-ium-1-yl)methyl]-uracil chlorides. On the other hand, replacement with a 2-aminoimidazole ring, leads to a number of 6-[(2-aminoimidazol-1-yl)methyl]-5-chloro-(and 5-bromo)uracil hydrochlorides with similar inhibitory strength compared to 5-ethyl-1-[(R)-3-hydroxy-2-(phosphonomethoxy)propyl]uracil, computer-modeling simulations, overview [Birck 2009]
Inhibitors (-) in Homo sapiens: uridine [Birck 2009]; 5'-O-tritylinosine (i.e. KIN59, a small-molecule inhibitor. KIN59 not only prevents the formation of new blood vessels but also promotes the degradation of small pre-existing immature blood vessels, not due to unspecific cell toxicity) [Bronckaers 2009b]; 5-amino-6-chlorouracil [Bronckaers 2009b]; 5-chloro-6-[1-(2-iminopyrrolidinyl)methyl]uracil [Bronckaers 2009b]; enzyme inhibitors can abrogate the tumorigenic and metastatic properties of the enzyme, e.g. 2-deoxy-L-ribose, which does not inhibit the enzyme but affects its biological functions [Bronckaers 2009b]; [8-(2,4-dioxo-2,3,4,6-tetrahydro-1H-pyrrolo[3,4-d]pyrimidin-1-yl)octyl]phosphonic acid (no antitumor activity found with CCRF-CEM T-lymphoblastoid cells, human promyelocytic leukemia HL-60 cells, human cervix carcinoma HeLa S3 cells) [Marak 2011]; [8-(2,4-dioxo-2,3,4,7-tetrahydro-1H-pyrrolo[2,3-d]pyrimidin-1-yl)octyl]phosphonic acid (no antitumor activity found with CCRF-CEM T-lymphoblastoid cells, human promyelocytic leukemia HL-60 cells, human cervix carcinoma HeLa S3 cells) [Marak 2011]; 2,7-bis(methylsulfanyl)[1,2,4]triazolo[1,5-a][1,3,5]triazin-5(4H)-one [Bera 2013]; 2-(3-bromophenyl)-5-sulfanylidene-5,6-dihydro[1,2,4]triazolo[1,5-a][1,3,5]triazin-7(4H)-one [Bera 2013]; 2-(3-methylphenyl)-5-sulfanylidene-5,6-dihydro[1,2,4]triazolo[1,5-a][1,3,5]triazin-7(4H)-one [Bera 2013]; 2-(4-bromo-3-methylphenyl)-5-sulfanylidene-5,6-dihydro[1,2,4]triazolo[1,5-a][1,3,5]triazin-7(4H)-one [Bera 2013]; 2-(4-bromophenyl)-5-sulfanylidene-5,6-dihydro[1,2,4]triazolo[1,5-a][1,3,5]triazin-7(4H)-one [Bera 2013]; 2-(4-methylphenyl)-5-sulfanylidene-5,6-dihydro[1,2,4]triazolo[1,5-a][1,3,5]triazin-7(4H)-one [Bera 2013]; 2-(benzylsulfanyl)-5-sulfanylidene-5,6-dihydro[1,2,4]triazolo[1,5-a][1,3,5]triazin-7(4H)-one [Bera 2013]; 2-(furan-2-yl)-5-sulfanylidene-5,6-dihydro[1,2,4]triazolo[1,5-a][1,3,5]triazin-7(4H)-one [Bera 2013]; 2-(methylsulfanyl)-5-sulfanylidene-5,6-dihydro[1,2,4]triazolo[1,5-a][1,3,5]triazin-7(4H)-one [Bera 2013]; 2-(methylsulfanyl)-7-sulfanylidene-6,7-dihydro[1,2,4]triazolo[1,5-a][1,3,5]triazin-5(4H)-one [Bera 2013]; 2-(methylsulfanyl)[1,2,4]triazolo[1,5-a][1,3,5]triazine-5,7(4H,6H)-dione [Bera 2013]; 2-(pyridin-2-yl)-5-sulfanylidene-5,6-dihydro[1,2,4]triazolo[1,5-a][1,3,5]triazin-7(4H)-one [Bera 2013]; 2-benzyl-5-sulfanylidene-5,6-dihydro[1,2,4]triazolo[1,5-a][1,3,5]triazin-7(4H)-one [Bera 2013, Bera 2016]; 2-phenyl-5-sulfanylidene-5,6-dihydro[1,2,4]triazolo[1,5-a][1,3,5]triazin-7(4H)-one [Bera 2013, Bera 2016]
Inhibitors (-) in Homo sapiens: 2-phenyl-7-sulfanylidene-6,7-dihydro[1,2,4]triazolo[1,5-a][1,3,5]triazin-5(4H)-one [Bera 2013, Bera 2016]; 2-phenyl[1,2,4]triazolo[1,5-a][1,3,5]triazine-5,7(4H,6H)-dione [Bera 2013, Bera 2016]; 2-[(2-phenylethyl)sulfanyl]-5-sulfanylidene-5,6-dihydro[1,2,4]triazolo[1,5-a][1,3,5]triazin-7(4H)-one [Bera 2013]; 2-[(3-phenylpropyl)sulfanyl]-5-sulfanylidene-5,6-dihydro[1,2,4]triazolo[1,5-a][1,3,5]triazin-7(4H)-one [Bera 2013]; 5-sulfanylidene-2-(thiophen-2-yl)-5,6-dihydro[1,2,4]triazolo[1,5-a][1,3,5]triazin-7(4H)-one [Bera 2013]; 5-sulfanylidene-5,6-dihydro[1,2,4]triazolo[1,5-a][1,3,5]triazin-7(4H)-one [Bera 2013]; 7-(methylsulfanyl)-2-phenyl[1,2,4]triazolo[1,5-a][1,3,5]triazin-5(4H)-one [Bera 2013]; KIN59 (i.e. 5'-O-tritylinosine, noncompetitive inhibition) [Deves 2014]; thymidine (substrate inhibition) [Deves 2014]; 5-fluorouracil (5-FU, is an anticancer drug, which inhibits human thymidine phosphorylase (hTP) and plays a key role in maintaining the process of DNA replication and repair. It is involved in regulating pyrimidine nucleotide production, by which it inhibits the mechanism of cell proliferation and cancerous tumor growth. In the cell, 80% of 5-FU is metabolized by dihydropyrimidine dehydrogenase (DPD)) [Tozer 2019]; comparison of binding structures of 5-FU and its derivatives to human thymidine phosphorylase and dihydropyrimidine dehydrogenase (DPD), analysis of strategies to reduce drug binding to DPD to decrease the required dose of 5-FU. hTP can still undergo open-closed conformations in the absence of the ligand, but the presence of a positively charged ligand better stabilizes the closed conformation and rigidifies the core region of the protein more than unliganded or neutral liganded system. Molecular dynamics simulations, overview. One of the three hinge segments linking the two major alpha and alpha/beta domains of the hTP is an important contributing factor to the enzyme's open-close conformational twist during its inactivation-activation process. In addition, the angle between the alpha/beta-domain and the alpha-domain has shown to undergo wide rotations over the course of MD simulation in the absence of a phosphate, suggesting that it contributes to the stabilization of the closed conformation of the hTP [Tozer 2019]; 3-(((4-chlorophenyl)amino)(phenyl)methyl)-5-(2,6-dimethylphenyl)1,3,4-oxadiazole-2(3H)-thione [Bajaj 2018]; 3-(((4-chlorophenyl)amino)methyl)-5-(2-iodophenyl)-1,3,4-oxadiazole-2(3H)-thione [Bajaj 2018]
Inhibitors (-) in Homo sapiens: 3-((4-benzylpiperazin-1-yl)methyl)-5-(4-chlorophenyl)-1,3,4-oxadiazole-2(3H)-thione [Bajaj 2018]; 3-((5-(4-chlorophenyl)-2-thioxo-1,3,4-oxadiazol-3(2H)-yl)methyl)thiazolidine-2,4-dione [Bajaj 2018]; 3-((benzylamino)methyl)-5-(4-chlorophenyl)-1,3,4-oxadiazole-2(3H)-thione [Bajaj 2018]; 5-(2-chlorophenyl)-3-(((4-chlorophenyl)amino)(phenyl)methyl)-1,3,4-oxadiazole-2(3H)-thione [Bajaj 2018]; 5-(2-chlorophenyl)-3-((thiazol-2-ylamino)methyl)-1,3,4-oxadiazole-2(3H)-thione [Bajaj 2018]; 5-(4-chlorophenyl)-3-(((2-nitrophenyl)amino)methyl)-1,3,4-oxadiazole-2(3H)-thione [Bajaj 2018]; 5-(4-chlorophenyl)-3-(((3,3-diphenylpropyl)amino)methyl)-1,3,4-oxadiazole-2(3H)-thione [Bajaj 2018]; 5-(4-chlorophenyl)-3-(((4-fluorophenyl)amino)methyl)-1,3,4-oxadiazole-2(3H)-thione [Bajaj 2018]; 5-(4-chlorophenyl)-3-(((4-hydroxyphenyl)amino)methyl)-1,3,4-oxadiazole-2(3H)-thione [Bajaj 2018]; 5-(4-chlorophenyl)-3-((2-methyl-1H-imidazol-1-yl)methyl)-1,3,4-oxadiazole-2(3H)-thione [Bajaj 2018]; 5-(4-chlorophenyl)-3-((4-(2-methoxyphenyl)piperazin-1-yl)methyl)-1,3,4-oxadiazole-2(3H)-thione [Bajaj 2018]; 5-(4-chlorophenyl)-3-((4-cyclohexylpiperazin-1-yl)methyl)-1,3,4-oxadiazole-2(3H)-thione [Bajaj 2018]; 5-(4-chlorophenyl)-3-((cyclohexylamino)methyl)-1,3,4-oxadiazole-2(3H)-thione [Bajaj 2018]; 5-(4-chlorophenyl)-3-((dicyclohexylamino)methyl)-1,3,4-oxadiazole-2(3H)-thione [Bajaj 2018]; 5-(4-chlorophenyl)-3-((naphthalen-1-ylamino)methyl)-1,3,4-oxadiazole-2(3H)-thione [Bajaj 2018]; 5-(4-chlorophenyl)-3-((phenylamino)methyl)-1,3,4-oxadiazole-2(3H)-thione [Bajaj 2018]; 5-(4-chlorophenyl)-3-((thiazol-2-ylamino)methyl)-1,3,4-oxadiazole-2(3H)-thione [Bajaj 2018]; synthesis, thymidine phosphorylase inhibitory and computational study of 1,3,4-oxadiazole-2-thione derivatives as potential anticancer agents. Determination of growth inhibition of MCF-7 cells, and analysis of toxicity and pharmacokinetics in the human body. Docking study using the ligand-bound TP structure (PDB ID 1UOU). Structure-function analysis. Electron withdrawing groups at R1 position of phenyl ring and less bulky amines group at R2 position have better anticancer activity. Amine groups at R2 position play an important role in binding to the active site residues of enzyme TP [Bajaj 2018]; N-((5-(4-chlorophenyl)-2-thioxo-1,3,4-oxadiazole-3(2H)-yl)methyl)3(trifluoromethyl) benzamide [Bajaj 2018]; (2R,3R,4S,5R)-9-(3,4-dihydroxy-5-trityloxymethyl-tetrahydrofuran-2-yl)-1,9-dihydropurin-6-one (KIN59) [Bera 2016]

References:
[Zimmerman 1964b] Zimmerman, M. Deoxyribosyl transfer. II. Nucleoside:pyrimidine deoxyribosyltransferase activity of three partially purified thymidine phosphorylases (1964), J. Biol. Chem., 239, 2622-2627.
[Pizzorno 2002] Pizzorno, G.; Cao, D.; Leffert, J.J.; Russell, R.L.; Zhang, D.; Handschumacher, R.E. Homeostatic control of uridine and the role of uridine phosphorylase: a biological and clinical update (2002), Biochim. Biophys. Acta, 1587, 133-144.
[de Bruin 2003] de Bruin, M.; Smid, K.; Laan, A.C.; Noordhuis, P.; Fukushima, M.; Hoekman, K.; Pinedo, H.M.; Peters, G.J. Rapid disappearance of deoxyribose-1-phosphate in platelet derived endothelial cell growth factor/thymidine phosphorylase overexpressing cells (2003), Biochem. Biophys. Res. Commun., 301, 675-679.
[Finnis 1993] Finnis, C.; Dodsworth, N.; Pollitt, C.E.; Carr, G.; Sleep, D. Thymidine phosphorylase activity of platelet-derived endothelial cell growth factor is responsible for endothelial cell mitogenicity (1993), Eur. J. Biochem., 212, 201-210.
[Liu 1998] Liu, M.; Cao, D.; Russell, R.; Handschumacher, R.E.; Pizzorno, G. Expression, characterization, and detection of human uridine phosphorylase and identification of variant uridine phosphorolytic activity in selected human tumors (1998), Cancer Res., 58, 5418-5424.
[Miszczak-Zaborska 1997] Miszczak-Zaborska, E.; Wozniak, K. The activity of thymidine phosphorylase obtained from human uterine leiomyomas and studied in the presence of pyrimidine derivatives (1997), Z. Naturforsch. c, 52, 670-675.
[Miyadera 1995b] Miyadera, K.; Sumizawa, T.; Haraguchi, M.; Yoshida, H.; Konstanty, W.; Yamada, Y.; Akiyama, S. Role of thymidine phosphorylase activity in the angiogenic effect of platelet derived endothelial cell growth factor/thymidine phosphorylase (1995), Cancer Res., 55, 1687-1690.
[Klein 2001] Klein, R.S.; Lenzi, M.; Lim, T.H.; Hotchkiss, K.A.; Wilson, P.; Schwartz, E.L. Novel 6-substituted uracil analogs as inhibitors of the angiogenic actions of thymidine phosphorylase (2001), Biochem. Pharmacol., 62, 1257-1263.
[Focher 2001] Focher, F.; Spadari, S. Thymidine phosphorylase: a two-face janus in anticancer chemotherapy (2001), Curr. Cancer Drug Targets, 1, 141-153.
[Yang 2002] Yang, Q.; Yoshimura, G.; Mori, I.; Sakurai, T.; Kakudo, K. Thymidine phosphorylase and breast carcinoma (2002), Anticancer Res., 22, 2355-2360.
[McNally 2003] McNally, V.A.; Gbaj, A.; Douglas, K.T.; Stratford, I.J.; Jaffar, M.; Freeman, S.; Bryce, R.A. Identification of a novel class of inhibitor of human and Escherichia coli thymidine phosphorylase by in silico screening (2003), Bioorg. Med. Chem. Lett., 13, 3705-3709.
[Akiyama 2004] Akiyama, S.; Furukawa, T.; Sumizawa, T.; Takebayashi, Y.; Nakajima, Y.; Shimaoka, S.; Haraguchi, M. The role of thymidine phosphorylase, an angiogenic enzyme, in tumor progression (2004), Cancer Sci., 95, 851-857.
[De Bruin 2004] De Bruin, M.; Van Capel, T.; Smid, K.; Fukushima, M.; Hoekman, K.; Pinedo, H.M.; Peters, G.J. The effect of fluoropyrimidines with or without thymidine phosphorylase inhibitor on the expression of thymidine phosphorylase (2004), Eur. J. Pharmacol., 491, 93-99.
[Liekens 2004] Liekens, S.; Hernandez, A.I.; Ribatti, D.; De Clercq, E.; Camarasa, M.J.; Perez-Perez, M.J.; Balzarini, J. The nucleoside derivative 5'-O-trityl-inosine (KIN59)suppresses thymidine phosphorylase-triggered angiogenesis via a noncompetitive mechanism of action (2004), J. Biol. Chem., 279, 29598-29605.
[Reigan 2005] Reigan, P.; Edwards, P.N.; Gbaj, A.; Cole, C.; Barry, S.T.; Page, K.M.; Ashton, S.E.; Luke, R.W.; Douglas, K.T.; Stratford, I.J.; Jaffar, M.; Bryce, R.A.; Freeman, S. Aminoimidazolylmethyluracil analogues as potent inhibitors of thymidine phosphorylase and their bioreductive nitroimidazolyl prodrugs (2005), J. Med. Chem., 48, 392-402.
[Norman 2004] Norman, R.A.; Barry, S.T.; Bate, M.; Breed, J.; Colls, J.G.; Ernill, R.J.; Luke, R.W.; Minshull, C.A.; McAlister, M.S.; McCall, E.J.; McMiken, H.H.; Paterson, D.S.; Timms, D.; Tucker, J.A.; Pauptit, R.A. Crystal structure of human thymidine phosphorylase in complex with a small molecule inhibitor (2004), Structure, 12, 75-84.
[El Omari 2006] El Omari, K.; Bronckaers, A.; Liekens, S.; Perez-Perez, M.J.; Balzarini, J.; Stammers, D.K. Structural basis for non-competitive product inhibition in human thymidine phosphorylase: implications for drug design (2006), Biochem. J., 399, 199-204.
[Temmink 2007] Temmink, O.H.; de Bruin, M.; Turksma, A.W.; Cricca, S.; Laan, A.C.; Peters, G.J. Activity and substrate specificity of pyrimidine phosphorylases and their role in fluoropyrimidine sensitivity in colon cancer cell lines (2007), Int. J. Biochem. Cell Biol., 39, 565-575.
[Allan 2006] Allan, A.L.; Gladstone, P.L.; Price, M.L.; Hopkins, S.A.; Juarez, J.C.; Donate, F.; Ternansky, R.J.; Shaw, D.E.; Ganem, B.; Li, Y.; Wang, W.; Ealick, S. Synthesis and evaluation of multisubstrate bicyclic pyrimidine nucleoside inhibitors of human thymidine phosphorylase (2006), J. Med. Chem., 49, 7807-7815.
[McNally 2007] McNally, V.A.; Rajabi, M.; Gbaj, A.; Stratford, I.J.; Edwards, P.N.; Douglas, K.T.; Bryce, R.A.; Jaffar, M.; Freeman, S. Design, synthesis and enzymatic evaluation of 6-bridged imidazolyluracil derivatives as inhibitors of human thymidine phosphorylase (2007), J. Pharm. Pharmacol., 59, 537-547.
[Liekens 2006] Liekens, S.; Balzarini, J.; Hernandez, A.I.; De Clercq, E.; Priego, E.M.; Camarasa, M.J.; Perez-Perez, M.J. Thymidine phosphorylase is noncompetitively inhibited by 5-O-trityl-inosine (KIN59) and related compounds (2006), Nucleosides Nucleotides Nucleic Acids, 25, 975-980.
[Ikeda 2008] Ikeda, R.; Tajitsu, Y.; Iwashita, K.; Che, X.F.; Yoshida, K.; Ushiyama, M.; Furukawa, T.; Komatsu, M.; Yamaguchi, T.; Shibayama, Y.; Yamamoto, M.; Zhao, H.Y.; Arima, J.; Takeda, Y.; Akiyama, S.; Yamada, K. Thymidine phosphorylase inhibits the expression of proapoptotic protein BNIP3 (2008), Biochem. Biophys. Res. Commun., 370, 220-224.
[Liekens 2007] Liekens, S.; Bronckaers, A.; Perez-Perez, M.J.; Balzarini, J. Targeting platelet-derived endothelial cell growth factor/thymidine phosphorylase for cancer therapy (2007), Biochem. Pharmacol., 74, 1555-1567.
[Pomeisl 2008a] Pomeisl, K.; Holy, A.; Votruba, I.; Pohl, R. Syntheses of N3-substituted thymine acyclic nucleoside phosphonates and a comparison of their inhibitory effect towards thymidine phosphorylase (2008), Bioorg. Med. Chem. Lett., 18, 1364-1367.
[Guarcello 2008] Guarcello, V.; Blanquicett, C.; Naguib, F.N.; El Kouni, M.H. Suppression of thymidine phosphorylase expression by promoter methylation in human cancer cells lacking enzyme activity (2008), Cancer Chemother. Pharmacol., 62, 85-96.
[Reigan 2008] Reigan, P.; Gbaj, A.; Stratford, I.J.; Bryce, R.A.; Freeman, S. Xanthine oxidase-activated prodrugs of thymidine phosphorylase inhibitors (2008), Eur. J. Med. Chem., 43, 1248-1260.
[Nencka 2007] Nencka, R.; Votruba, I.; Hrebabecky, H.; Jansa, P.; Tloustova, E.; Horska, K.; Masojidkova, M.; Holy, A. Discovery of 5-substituted-6-chlorouracils as efficient inhibitors of human thymidine phosphorylase (2007), J. Med. Chem., 50, 6016-6023.
[Pomeisl 2008b] Pomeisl, K.; Holy, A.; Votruba, I. Pyrimidine acyclic nucleoside phosphonates and phosphorylated analogs. Part 2. Syntheses and investigation of their inhibitory effects towards human thymidine phosphorylase (2008), Nucleic Acids Symp. Ser., 52, 657-658.
[Panova 2008a] Panova, N.; Kosiova, I.; Petrova, M.; Vanek, V.; Liboska, R.; Kovackova, S.; Kocalka, P.; Kralikova, S.; Tocik, Z.; Pav, O.; Paces, O.; Rejman, D.; Rosenberg, I. Nucleoside phosphonic acids in thymidine phosphorylase inhibition: structure-activity relationship (2008), Nucleic Acids Symp. Ser., 52, 665-666.
[Pomeisl 2007] Pomeisl, K.; Votruba, I.; Holy, A.; Pohl, R. Syntheses of pyrimidine acyclic nucleoside phosphonates as potent inhibitors of thymidine phosphorylase (PD-ECGF) from SD-lymphoma (2007), Nucleosides Nucleotides Nucleic Acids, 26, 1025-1028.
[Bijnsdorp 2008] Bijnsdorp, I.V.; de Bruin, M.; Laan, A.C.; Fukushima, M.; Peters, G.J. The role of platelet-derived endothelial cell growth factor/thymidine phosphorylase in tumor behavior (2008), Nucleosides Nucleotides Nucleic Acids, 27, 681-691.
[Loo 2009] Loo, W.T.; Chow, L.W.; Suzuki, T.; Ono, K.; Ishida, T.; Hirakawa, H.; Ohuchi, N.; Sasano, H. Expression of thymidine phosphorylase and dihydropyrimidine dehydrogenase in human breast carcinoma cells and tissues (2009), Anticancer Res., 29, 2525-2530.
[Mitsiki 2009] Mitsiki, E.; Papageorgiou, A.C.; Iyer, S.; Thiyagarajan, N.; Prior, S.H.; Sleep, D.; Finnis, C.; Acharya, K.R. Structures of native human thymidine phosphorylase and in complex with 5-iodouracil (2009), Biochem. Biophys. Res. Commun., 386, 666-670.
[Bronckaers 2009a] Bronckaers, A.; Aguado, L.; Negri, A.; Camarasa, M.J.; Balzarini, J.; Perez-Perez, M.J.; Gago, F.; Liekens, S. Identification of aspartic acid-203 in human thymidine phosphorylase as an important residue for both catalysis and non-competitive inhibition by the small molecule crystallization chaperone 5'-O-tritylinosine (KIN59) (2009), Biochem. Pharmacol., 78, 231-240.
[Jain 2010] Jain, H.V.; Rasheed, R.; Kalman, T.I. The role of phosphate in the action of thymidine phosphorylase inhibitors: implications for the catalytic mechanism (2010), Bioorg. Med. Chem. Lett., 20, 1648-1651.
[Pula 2009] Pula, G.; Mayr, U.; Evans, C.; Prokopi, M.; Vara, D.S.; Yin, X.; Astroulakis, Z.; Xiao, Q.; Hill, J.; Xu, Q.; Mayr, M. Proteomics identifies thymidine phosphorylase as a key regulator of the angiogenic potential of colony-forming units and endothelial progenitor cell cultures (2009), Circ. Res., 104, 32-40.
[Birck 2009] Birck, M.; Clinch, K.; Gainsford, G.; Schramm, V.; Tyler, P. Syntheses of 5-chlorouracils/thymines with 1-[phosphono(methyl/difluoromethyl)]-1,2-unsaturated-moiety-substituted methyl groups at N(1) and human thymidine phosphorylase inhibitory activity (2009), Helv. Chim. Acta, 92, 823-838.
[Bronckaers 2009b] Bronckaers, A.; Gago, F.; Balzarini, J.; Liekens, S. The dual role of thymidine phosphorylase in cancer development and chemotherapy (2009), Med. Res. Rev., 29, 903-953.
[Marak 2011] Marak, D.; Otmar, M.; Votruba, I.; Dracinsky, M.; Krecmerova, M. 8-Aza-7,9-dideazaxanthine acyclic nucleoside phosphonate inhibitors of thymidine phosphorylase (2011), Bioorg. Med. Chem. Lett., 21, 652-654.
[Bera 2013] Bera, H.; Dolzhenko, A.V.; Sun, L.; Dutta Gupta, S.; Chui, W.K. Synthesis and in vitro evaluation of 1,2,4-triazolo[1,5-a][1,3,5]triazine derivatives as thymidine phosphorylase inhibitors (2013), Chem. Biol. Drug Des., 82, 351-360.
[Deves 2014] Deves, C.; Rostirolla, D.C.; Martinelli, L.K.; Bizarro, C.V.; Santos, D.S.; Basso, L.A. The kinetic mechanism of human thymidine phosphorylase - a molecular target for cancer drug development (2014), Mol. Biosyst., 10, 592-604.
[Tozer 2019] Tozer, T.; Heale, K.; Manto Chagas, C.; de Barros, A.L.B.; Alisaraie, L. Interdomain twists of human thymidine phosphorylase and its active-inactive conformations binding of 5-FU and its analogues to human thymidine phosphorylase versus dihydropyrimidine dehydrogenase (2019), Chem. Biol. Drug Des., 94, 1956-1972 .
[Bajaj 2018] Bajaj, S.; Roy, P.P.; Singh, J. Synthesis, thymidine phosphorylase inhibitory and computational study of novel 1,3,4-oxadiazole-2-thione derivatives as potential anticancer agents (2018), Comput. Biol. Chem., 76, 151-160 .
[Bera 2016] Bera, H.; Chigurupati, S. Recent discovery of non-nucleobase thymidine phosphorylase inhibitors targeting cancer (2016), Eur. J. Med. Chem., 124, 992-1003 .
[Zhao 2018] Zhao, S.; Li, K.; Jin, Y.; Lin, J. Synthesis and biological evaluation of novel 1-(aryl-aldehyde-oxime)uracil derivatives as a new class of thymidine phosphorylase inhibitors (2018), Eur. J. Med. Chem., 144, 41-51 .
[de Moura Sperotto 2019] de Moura Sperotto, N.D.; Deves Roth, C.; Rodrigues-Junior, V.S.; Ev Neves, C.; Reisdorfer Paula, F.; da Silva Dadda, A.; Bergo, P.; Freitas de Freitas, T.; Souza Macchi, F.; Moura, S.; Duarte de Souza, A.P.; Campos, M.M.; Valim Bizarro, C.; Santos, D.S.; Basso, L.A.; Machado, P. Design of novel inhibitors of human thymidine phosphorylase synthesis, enzyme inhibition, in vitro toxicity, and impact on human glioblastoma cancer (2019), J. Med. Chem., 62, 1231-1245 .
[Zaman 2019b] Zaman, K.; Rahim, F.; Taha, M.; Wadood, A.; Shah, S.A.A.; Ahmed, Q.U.; Zakaria, Z.A. Synthesis of new isoquinoline-base-oxadiazole derivatives as potent inhibitors of thymidine phosphorylase and molecular docking study (2019), Sci. Rep., 9, 16015 .
[Bajaj 2021] Bajaj, S.; Kumar, M.S.; Tinwala, H.; Yc, M. Design, synthesis, modelling studies and biological evaluation of 1,3,4-oxadiazole derivatives as potent anticancer agents targeting thymidine phosphorylase enzyme (2021), Bioorg. Chem., 111, 104873.